Pathway figure: Critical Role of PARPs in Regulating Innate Immune Responses
Paper: The Critical Role of PARPs in Regulating Innate Immune Responses. Huifang Zhu, et al. Front Immunol. 2021;12:712556. PMC8341640, F3
Text mining of the figure suggests these Homo sapiens genes: PARP12, PARP1, PARP10, MYD88, HMGB1
Text mining of the figure suggests these Mus musculus genes: Parp12, Parp1, Parp10, Myd88, Hmgb1

Caption: PARPs regulate the NF-κB-mediated inflammatory responses. LPS stimulates the activation of the NF-κB signaling pathway depending on TRIF (toll-receptor-associated activator of interferon) and MyD88 (myeloid differentiation factor 88). PARP12 is recruited and co-localized with p62 in the aggresome-like induced structures (ALIS), which acts as a platform for NF-κB signaling; PARP12 interacts and co-localizes with TRIF, leading to an enhancement of NF-κB signaling. PARP10 inhibits the activation of IKKγ through two mechanisms: competitively binding of K63-polyubiquitination to interfere with IKKγ’s polyubiquitylation and interacting with IKKγ to promote its mono-ADP-ribosylation, leading to the inhibition of p65 translocation into the nucleus. The phosphorylation of PARP1 results in the PARylation of the NF-κB subunit p65. The direct interaction with both subunits of NF-κB (p50 and p65) by PARP1 promotes NF-κB-inducible cytokine production. PARP1 mediates the PARylation of high-mobility group box 1 (HMGB1), following by subsequent acetylation, and then induces its release from the nucleus to the cytoplasm.
